Fatty acid biosynthesis         (undecanoic acid; c11:0) in Acinetobacter baumannii AYE
Subsystem of Curated model of A. baumannii AYE (BioModels MODEL2406250007), a genome-scale metabolic model of Acinetobacter baumannii AYE. It holds 1 reaction and 8 genes.

1. UNDACP
   4 Malonyl-[acyl-carrier protein] + 8 NADPH + Propanoyl-ACP → 4 Acyl carrier protein + 4 CO2 + 8 NADP+ + Undecanoyl-ACP  (cytosol)
   Genes: ABAYE_RS07935 or ABAYE_RS08850 or ABAYE_RS11380 or (ABAYE_RS14915 and ABAYE_RS16180 and ABAYE_RS14690 and ABAYE_RS12850 and ABAYE_RS08270)

Genes: ABAYE_RS07935, ABAYE_RS08850, ABAYE_RS11380, ABAYE_RS14915, ABAYE_RS16180, ABAYE_RS14690, ABAYE_RS12850, ABAYE_RS08270